Operon: yghT
Organism: Escherichia coli K-12 MG1655
Source: RegulonDB 14.5
Location: 3134131-3134823, forward strand
Promoter sequences: the transcription start is the capital letter

Genes in order:
1. yghT (b2986): putative ATP-binding protein YghT

Transcription units:
- yghT; repressed by Nac. Weak evidence.
